Relations of Homo sapiens PPP1R9B in Comparative Toxicogenomics Database, through Pathway Commons
Gene-to-gene relations here were derived automatically, often by joining two papers through a shared chemical. They need not mean that one gene acts on the other.

PPP1R9B has its expression controlled by INS [PMID 28628672].
PPP1R9B is affected by 3-isobutyl-1-methyl-7H-xanthine [PMID 28628672]; Aflatoxin B2 alpha [PMID 30157460]; CGP 52608 [PMID 28238834]; FR900359 [PMID 37730182]; Lactic Acid [PMID 30851411]; N(alpha)-methyl-L-tryptophan [PMID 31054353]; all-trans-retinoic acid [PMID 33167477]; benzo[a]pyrene [PMID 30157460]; benzo[a]pyrene diol epoxide I [PMID 20382639]; bisphenol A [PMID 28628672]; coumarin [PMID 35688186]; dexamethasone [PMID 28628672]; indometacin [PMID 28628672]; ivermectin [PMID 32959892]; nickel atom [PMID 24768652, 25583101]; ozone [PMID 35430440]; trichostatin A [PMID 28542535]; urethane [PMID 28818685]; valproic acid [PMID 29154799].
PPP1R9B is in a complex with RORA.